Nitrofurans
Rattus norvegicus, Comparative Toxicogenomics Database, MeSH D009581

Nitrofurans analog results in decreased activity of protein:
- Gsr (PMID 2649107)
